Pathway figure: Possible mechanisms for the activation of innate immunity in Fabry disease and hypertension
Paper: The role of Immunity in Fabry Disease and Hypertension: A Review of a Novel Common Pathway. Rita Del Pinto, et al. High Blood Press Cardiovasc Prev. 2020;27(6):539-546. PMC7661400, F1
Possible Homo sapiens genes, matched automatically to the figure's text: IRF6, TLR4, MYD88, MAPK14, MAPK3, MAPK8, MAPK11, MAPK13, MAPK12, MAPK1, MAPK9, MAPK10, MAGEE1

Caption: Possible mechanisms for the activation of innate immunity in Fabry disease and hypertension. Exogenous (e.g. LPS) and endogenous (e.g., glycosphingolipids) ligands elicit innate immunity response by binding to TLR4. In turn, TLR4 stimulates NADPH oxidase and the transcription of pro-inflammatory cytokines. The resulting pro-oxidant, pro-inflammatory environment leads to anatomical changes (e.g., smooth muscle cells hypertrophy; fibrosis) and functional impairment (e.g., impaired vasoreactivity; glomerular dysfunction). See text for further details. PAMPs pathogen-associated molecular patterns, DAMPs damage-associated molecular patterns, LPS lipopolysaccharide, LDL low-density lipoproteins, Ang II angiotensin II, HSP heat shock proteins, ECM extracellular matrix, Gb3 globotriaosylceramide, lyso-Gb3 globotriaosylsphingosine, TLR4 toll-like receptor 4, NADPH nicotinamide adenine dinucleotide phosphate, MyD88 myeloid differentiation primary response 88, MAPK mitogen-activated protein kinase, NF-kB nuclear factor-kB, ROS reactive oxygen species
